MNXR205423: reaction in the MetaNetX namespace

Reaction: (S)-carnitine (MNXM1105736) [side 1] + linolenoylcarnitine (MNXM744586) [side 2] = (S)-carnitine (MNXM1105736) [side 2] + linolenoylcarnitine (MNXM744586) [side 1]
Mass and charge balanced. Transport between compartments.

The same reaction in each source database:
- VMH HMR_2712: L-Carnitine [cytosol] + Octadecatrienoylcarnitine [mitochondrion] => L-Carnitine [mitochondrion] + Octadecatrienoylcarnitine [cytosol]
- VMH HMR_2857: L-Carnitine [cytosol] + Octadecatrienoylcarnitine [endoplasmic reticulum] => L-Carnitine [endoplasmic reticulum] + Octadecatrienoylcarnitine [cytosol]
